Pathway figure: Proposed model by which ferulic acid treatment suppresses tumor angiogenesis and growth via inhibiting the FGFR1 signaling pathway
Paper: Ferulic Acid Exerts Anti-Angiogenic and Anti-Tumor Activity by Targeting Fibroblast Growth Factor Receptor 1-Mediated Angiogenesis. Guang-Wei Yang, et al. Int J Mol Sci. 2015 Oct;16(10):24011-24031. PMC4632735, F9
Possible Homo sapiens genes, matched automatically to the figure's text: PIK3R6, PIK3R5, FGFR1, AKT1, AKT2, PIK3R4, PIK3CA, PIK3CB, PIK3CD, PIK3CG, AKT3, PIK3R3, FGF1
